Signalling family: Fibronectin
Organism: Homo sapiens
Source: Raredon 2019

Ligand -> receptor pairs (+ joins subunits):
1. FN1 -> ITGA2
2. FN1 -> ITGA4
3. FN1 -> ITGA5
4. FN1 -> ITGA8
5. FN1 -> ITGB1
6. FN1 -> ITGB6
7. FN1 -> ITGB8
8. FN1 -> SDC2
9. FN1 -> ITGB3

Ligand-side genes: FN1 (Fibronectin)
Receptor genes: ITGA2 (Integrin alpha-2); ITGA4 (Integrin alpha-4); ITGA5 (Integrin alpha-5); ITGA8 (Integrin alpha-8); ITGB1 (Integrin beta-1); ITGB3 (Integrin beta-3); ITGB6 (Integrin beta-6); ITGB8 (Integrin beta-8); SDC2 (Syndecan-2)